4-nonylphenol
Tigriopus japonicus, Comparative Toxicogenomics Database, MeSH C041594

4-nonylphenol results in increased expression of mRNA:
- SOD1, SOD2 (PMID 21550634)
- HSPB6 (PMID 16688536)
- TP53 (PMID 20060579)
